Mitochondrial translation

Organism: Homo sapiens
Source: Reactome R-HSA-5368287; GO: mitochondrial translation (GO:0032543)

Parent pathway: Translation
Child pathways:
- Mitochondrial translation elongation
- Mitochondrial translation termination
- Mitochondrial ribosome-associated quality control
- Mitochondrial translation initiation

Of the roughly 1000 human mitochondrial proteins only 13 proteins, all of them hydrophobic inner membrane proteins that are components of the oxidative phosphorylation apparatus, are encoded in the mitochondrial genome and translated by mitoribosomes at the matrix face of the inner membrane (reviewed in Herrmann et al. 2012, Hallberg and Larsson 2014, Lightowlers et al. 2014). The remainder, including all proteins of the mitochondrial translation system, are encoded in the nucleus and imported from the cytosol into the mitochondrion. Translation in the mitochondrion reflects both the bacterial origin of the organelle and subsequent divergent evolution during symbiosis (reviewed in Huot et al. 2014, Richman et al. 2014). Human mitochondrial ribosomes have a low sedimentation coefficient of only 55S, but at 2.71 MDa they retain a similar mass to E. coli 70S particles. The 55S particles are protein-rich compared to both cytosolic ribosomes and eubacterial ribosomes. This is due to shorter mt-rRNAs, mitochondria-specific proteins, and numerous rearrangements in individual protein positions within the two ribosome subunits (inferred from bovine ribosomes in Sharma et al. 2003, Greber et al. 2014, Kaushal et al. 2014, reviewed in Agrawal and Sharma 2012).
Mitochondrial mRNAs have either no untranslated leader or short leaders of 1-3 nucleotides, with the exception of the 2 bicistronic transcripts, RNA7 and RNA14, which have overlapping orfs that encode ND4L/ND4 and ATP8/ATP6 respectively. Translation is believed to initiate with the mRNA binding the 28S subunit:MTIF3 (28S subunit:IF-3Mt, 28S subunit:IF2mt) complex together with MTIF2:GTP (IF-2Mt:GTP, IF2mt:GTP) at the matrix face of the inner membrane (reviewed in Christian and Spremulli 2012). MTIF3 can dissociate 55S particles in preparation for initiation, enhances formation of initiation complexes, and inhibits N-formylmethionine-tRNA (fMet-tRNA) binding to 28S subunits in the absence of mRNA. Binding of fMet-tRNA to the start codon of the mRNA results in a stable complex while absence of a start codon at the 5' end of the mRNA causes eventual dissociation of the mRNA from the 28S subunit. After recognition of a start codon, the 39S subunit then binds the stable complex, GTP is hydrolyzed, and the initiation factors MTIF3 and MTIF2:GDP dissociate.
Translation elongation then proceeds by cycles of aminoacyl-tRNAs binding, peptide bond formation, and displacement of deacylated tRNAs. In each cycle an aminoacyl-tRNA in a complex with TUFM:GTP (EF-Tu:GTP) binds at the A-site of the ribosome, GTP is hydrolyzed, and TUFM:GDP dissociates. The elongating polypeptide bonded to the tRNA at the P-site is transferred to the aminoacyl group at the A-site by peptide bond formation at the peptidyl transferase center, leaving a deacylated tRNA at the P-site and the elongating polypeptide attached to the tRNA at the A-site. The polypeptide is co-translationally inserted into the inner mitochondrial membrane via an interaction with OXA1L (Haque et al. 2010, reviewed in Ott and Hermann 2010). After peptide bond formation, GFM1:GTP (EF-Gmt:GTP) then binds the ribosome complex, GTP is hydrolyzed, GFM1:GDP dissociates, and the ribosome translocates 3 nucleotides in the 3' direction along the mRNA, relocating the polypeptide-tRNA to the P-site and allowing another cycle to begin. TUFM:GDP is regenerated to TUFM:GTP by the guanine nucleotide exchange factor TSFM (EF-Ts, EF-TsMt).
Translation is terminated when MTRF1L:GTP (MTRF1a:GTP) recognizes an UAA or UAG termination codon at the A-site of the ribosome (Tsuboi et al. 2009). GTP hydrolysis does not appear to be required. The tRNA-aminoacyl bond between the translated polypeptide and the final tRNA at the P-site is hydrolyzed by the 39S subunit, facilitating release of the polypeptide. MRRF (RRF) and GFM2:GTP (EF-G2mt:GTP) then act to release the remaining tRNA and mRNA from the ribosome and dissociate the 55S ribosome into 28S and 39S subunits.
Mutations have been identified in genes encoding mitochondrial ribosomal proteins and translation factors. These have been shown to be pathogenic, causing neurological and other diseases (reviewed in Koopman et al. 2013, Pearce et al. 2013).
Translation can stall due to lack of tRNAs or due to defects in mRNAs and tRNAs (reviewed in Yip and Shao 2021, Nadler et al. 2022). In the case of a defective tRNA, the 28S and 39S ribosomal subunits are separated and the MTRFR-MTRES1 complex binds the peptidyl-tRNA and the empty A-site of the ribosome, resulting in ejection and hydrolysis of the peptidyl-tRNA and regeneration of the tRNA and the 39S ribosomal subunit (Desai et al 2020). In the case of a mRNA lacking a stop codon (non-stop mRNA), ICT1 recognizes the empty mRNA channel in the ribosome and causes ejection and hydrolysis of the peptidyl-tRNA (Kummer et al. 2021, Richter et al. 2010, Feaga et al. 2016).
References, PMID: 22729854, 24440477, 19716793, 23149385, 22986124, 24362565, 19962410, 24799711, 22172991, 22959417, 24911204, 33243891, 34923906, 27029019, 33966939, 20601428, 23958563, 20186120, 25088301, 24842111, 33878294

Members (sub-pathways included) (150): ATP6, ATP8, AURKAIP1, CHCHD1, COX1, COX2, COX3, CYTB, DAP3, ERAL1, GADD45GIP1, GFM1, GFM2, KGD4, MALSU1, MIEF1, MRPL1, MRPL10, MRPL11, MRPL12, MRPL13, MRPL14, MRPL15, MRPL16, MRPL17, MRPL18, MRPL19, MRPL2, MRPL20, MRPL21, MRPL22, MRPL23, MRPL24, MRPL27, MRPL28, MRPL3, MRPL30, MRPL32, MRPL33, MRPL34, MRPL35, MRPL36, MRPL37, MRPL38, MRPL39, MRPL4, MRPL40, MRPL41, MRPL42, MRPL43, MRPL44, MRPL45, MRPL46, MRPL47, MRPL48, MRPL49, MRPL50, MRPL51, MRPL52, MRPL53, MRPL54, MRPL55, MRPL57, MRPL58, MRPL9, MRPS10, MRPS11, MRPS12, MRPS14, MRPS15, MRPS16, MRPS17, MRPS18A, MRPS18B, MRPS18C, MRPS2, MRPS21, MRPS22, MRPS23, MRPS24, MRPS25, MRPS26, MRPS27, MRPS28, MRPS30, MRPS31, MRPS33, MRPS34, MRPS35, MRPS5, MRPS6, MRPS7, MRPS9, MRRF, MT-ATP6, MT-ATP8, MT-CO1, MT-CO2, MT-CO3, MT-CYB, MT-ND1, MT-ND2, MT-ND3, MT-ND4, MT-ND4L, MT-ND5, MT-ND6, MT-RNR1, MT-RNR2, MT-TA, MT-TC, MT-TD, MT-TE, MT-TF, MT-TG, MT-TH, MT-TI, MT-TK, MT-TL1, MT-TL2, MT-TM, MT-TN, MT-TP, MT-TQ, MT-TR, MT-TS1, MT-TS2, MT-TT, MT-TV, MT-TW, MT-TY, MTFMT, MTIF2, MTIF3, MTRES1, MTRF1, MTRF1L, MTRFR, ND1, ND2, ND3, ND4, ND4L, ND5, ND6, NDUFAB1, OXA1L, PTCD3, TSFM, TUFM